UNC119 (unc-119 homolog (C. elegans))
Signalling relations curated in SPIKE. Organism: Homo sapiens.

Interacts with: SEPHS1 (IP) [PMID 16169070]; TP53I3 (IP) [PMID 16169070]; CDC42 (IP) [PMID 16169070]; ANKRD24 (Y2H) [PMID 16169070, 17145710]; TP53BP2 (IP) [PMID 16169070, 16713569]; PFN1 (IP) [PMID 16169070]; S100A8 (IP) [PMID 16169070]; PPA1 (IP) [PMID 16169070]; S100A4 (IP) [PMID 16169070]; CKMT2 (IP) [PMID 16169070]; ARL15 (IP) [PMID 16169070]; SAT1 (IP) [PMID 16169070]; ARL3 (IP) [PMID 16169070]; PCDHA4 (IP) [PMID 16169070]; CD247 (IP) [PMID 14757743, 16189514]; GIPC2 (Y2H) [PMID 16169070]; ALDH2 (IP) [PMID 16169070]; BRIX1 (IP) [PMID 16169070]; KDM1A (IP) [PMID 16169070]; LCK (IP) [PMID 14757743, 16189514]; MAPK10 (IP) [PMID 16169070]; CD4 (IP) [PMID 14757743, 16189514]; ANXA3 (IP) [PMID 16169070]; ID2 (IP) [PMID 16169070]; PHF10 (IP) [PMID 16169070]
Interacts with: ZFP64 (IP) [PMID 16169070]; TRDMT1 (IP) [PMID 16169070]; GSTM4 (IP) [PMID 16169070]; HSPE1 (IP) [PMID 16169070]; SMN1 (IP) [PMID 16169070]; RUFY3 (Y2H) [PMID 16169070, 17145710]; UBQLN4 (IP) [PMID 16169070, 16713569]; IL5RA [PMID 12496276]; PAPSS1 (IP) [PMID 16169070]; CETN3 (IP) [PMID 16169070]; HSPB3 (IP) [PMID 16169070]; ARL2 [PMID 18588884]; SMN2 (Y2H) [PMID 16169070]; HMGB1 (IP) [PMID 16169070]; HLA-DQA1 (IP) [PMID 16169070]; PAFAH1B3 (IP) [PMID 16169070]; QTRT1 (IP) [PMID 16169070]; ARL4D (IP) [PMID 16169070]; TK1 (IP) [PMID 16169070]; COX17 (IP) [PMID 16169070]; PSMD11 (IP) [PMID 16169070]; UBE2B (IP) [PMID 16169070]; LUC7L2 (IP) [PMID 16169070]; ITSN1 (IP) [PMID 16169070]; SULT1E1 (IP) [PMID 16169070]
Interacts with: ZNF24 (IP) [PMID 16169070]; BCR (IP) [PMID 16169070]; CCL18 (IP) [PMID 16169070]; MRPS12 (IP) [PMID 16169070]; CBX8 (IP) [PMID 16169070]; UBE2I (IP) [PMID 16169070, 16713569]; SERPINB9 (IP) [PMID 16169070]; GAPDH (IP) [PMID 16713569]; FXYD6 (IP) [PMID 16169070]; ORAI2 (IP) [PMID 16169070]; TMSB4X (Y2H) [PMID 17145710]; ERH (IP) [PMID 16169070]; RGL2 (IP) [PMID 16169070]; RFC5 (IP) [PMID 16169070]; FYN (IP) [PMID 14757743, 16713569]; CD3E [PMID 14757743]; FKBPL (IP) [PMID 16169070]; CKS2 (IP) [PMID 16169070]; PTPRS (IP) [PMID 16169070]; HCK (IP) [PMID 16189514]; LAMA4 (IP) [PMID 16169070]; BTBD2 (IP) [PMID 16169070]; EIF2S2 (IP) [PMID 16169070]; PLPP2 (IP) [PMID 16169070]; AAGAB (Y2H) [PMID 16169070]
Interacts with: CLMB (Y2H) [PMID 16189514, 17145710]; CYB561D2 (IP) [PMID 16169070]; GUSBP1 (Y2H) [PMID 16169070]; PSMD2 (IP) [PMID 16169070]; RPA2 (IP) [PMID 16169070]; ASH2L (IP) [PMID 16169070]; CDKN2C (IP) [PMID 16169070]; MPHOSPH6 (IP) [PMID 16169070]; LYN [PMID 12496276]